Pathway figure: Antiretroviral Therapy-Induced Dysregulation of Gene Expression and Lipid Metabolism in HIV+ Patients: Beneficial Role of Antioxidant Phytochemicals
Paper: Antiretroviral Therapy-Induced Dysregulation of Gene Expression and Lipid Metabolism in HIV+ Patients: Beneficial Role of Antioxidant Phytochemicals. Angélica Saraí Jiménez-Osorio, et al. Int J Mol Sci. 2022 May;23(10):5592. PMC9146859, F2
Possible Homo sapiens genes, matched automatically to the figure's text: ZMPSTE24, ESR2, MMP1, APOA5, LDLR, MED1, CH25H, HMGCR, ABCA1, APOA1, SCARB1
Possible Mus musculus genes, matched automatically to the figure's text: Zmpste24, Esr2, Apo, Apoa5, Ldlr, Med1, Ch25h, Hmgcr, Abca1, Apoa1, Scarb1

Caption: Effects of ART and HIV infection on lipid and cholesterol regulatory genes. ART may cause lipodystrophy in HIV patients administered with PIs or NRTIs. PIs inhibit ZMPSTE24, which processes the farnesylated prelamin-A/C, inducing its accumulation. Prelamin-A/C sequesters S.R.E.B.P., decreasing its activity on PPAR-γ, impairing the regulation of adipogenesis transcription, and promoting the HIV-associated cardiomyopathy by NF-kB-induced inflammation. NRTIs inhibit mtDNA polymerase-γ transcription, leading to mtDNA depletion, which causes lipodystrophy and hepatosteatosis mediated by pro-inflammatory cytokines. Besides this, ART increases miR34a, promoting hepatosteatosis, cardiomyopathy, and OS HDL-C with Apo1 participates in the RCT from peripheral tissues into circulation and the liver. HIV infection via Nef harms the monocyte-macrophage cholesterol efflux by increasing ABCA1 degradation; also, the downregulation of genes related to cholesterol uptake (LDLR and SCARB1/3), synthesis (HMGCR), and regulation (SREBP2 and LXRα). The HIV matrix protein p17 enhances the expression and transcriptional activity of LXR, and its coactivator (MED1), via the activation of Jak/STAT signaling, which results in hepatic lipid accumulation via activation of the LXR/SREBP1c lipogenic pathway and mediates liver steatosis. HIV-positive patients on ART present gallstones and higher total cholesterol with significantly elevated LDL-C levels but decreased scavenging LDLR for LDL-C. The transcriptional regulator of LDLR, SREBP2, is decreased in HIV infection; besides this, the regulatory miR-148a-3p is reduced with a concomitant increase in target ABCA1. Additionally, the HIV protein Vpr inhibits the PPARγ leading to lipotoxicity. Antiviral IFNs upregulate ISGs (CH25H), which converts cholesterol to 25HC that inhibits the growth of enveloped HIV by blocking membrane fusion with cells, suppresses the HIV replication, and increases the number of T cell and pDCs; it also augments the expression of genes involved in cholesterol metabolism (ABCA1, ABCG1, CYP7B1, LXRa, OSB.P., PPAR-γ, and SCARB1/3). The SNPs rs3135506 and rs662799 of the APOA5 gene and rs6511720 of the LDLR gene were associated with the development of atherogenic dyslipidemia. The T allele of ESR2 and G.G. genotype of MMP1 were found to be associated with lipoatrophy.
